Curated chemical-gene interactions, Comparative Toxicogenomics Database
Organism: Mus musculus

Effects on cell and tissue processes:
- the compound inhibits the reaction [Phenytoin results in increased androgen metabolic process], in Liver (PMID 19903449)
- the compound inhibits the reaction [Phenytoin results in increased androgen metabolic process], in Brain, Microsomes (PMID 19226368)
- the compound inhibits the reaction [[Phenytoin results in increased androgen metabolic process] which results in increased abundance of Hydroxytestosterones], in Brain, Microsomes (PMID 19226368)
- the compound inhibits the reaction [[Phenytoin results in increased androgen metabolic process] which results in increased hydroxylation of Testosterone], in Liver (PMID 19903449)
- the compound inhibits the reaction [[Phenytoin results in increased androgen metabolic process] which results in increased hydroxylation of Testosterone], in Brain, Microsomes (PMID 19226368)
- the compound inhibits the reaction [Phenytoin results in increased xenobiotic metabolic process], in Liver (PMID 19903449)
- the compound inhibits the reaction [[Phenytoin results in increased xenobiotic metabolic process] which results in decreased alkylation of benzyloxyresorufin], in Liver (PMID 19903449)

Compound: Orphenadrine (MeSH D009966)
